Peruvian balsam
Homo sapiens, Comparative Toxicogenomics Database, MeSH C025080

Peruvian balsam results in increased expression of protein:
- CD86 (PMID 19665512)
